Type: complex
Organism: Homo sapiens

Targets:
1. [this complex] up-regulates Protein_insertion_into_membrane (phenotype) (indirect). PMID 25043001

Regulator: GET complex
Identifier: SIGNOR-C625
Members: GET1, GET3, CAMLG